Relations of Homo sapiens MED12 in Comparative Toxicogenomics Database, through Pathway Commons
This database curates links between chemicals and genes. Its gene-to-gene pairs are inferred by rule, often only because both genes are linked to the same chemical, so the cited papers may not show a direct effect.

MED12 has its expression controlled by INS [PMID 28628672].
MED12 has its state changed by AQP7 [PMID 11972053, 32406909]; AQP9 [PMID 11972053, 19341753, 32406909]; AS3MT [PMID 28537708, 32406909]; CTSL [PMID 23968587, 32406909]; CXCL8 [PMID 25435355, 28238931]; GSTO1 [PMID 16930657, 32406909]; HSPA1A [PMID 25435355, 31730894]; PNP [PMID 12928150, 19248796, 32406909]; SLCO1B1 [PMID 16479312, 32406909].
MED12 is affected by 3-isobutyl-1-methyl-7H-xanthine [PMID 28628672]; CGP 52608 [PMID 28238834]; N(alpha)-methyl-L-tryptophan [PMID 31054353]; arsenite(3-) [PMID 32406909]; atrazine [PMID 22378314, 25929836, 31315571]; benzo[a]pyrene [PMID 25435355, 27901495]; bisphenol F [PMID 28628672]; butanal [PMID 26079696]; caffeine [PMID 35688186]; cisplatin [PMID 27594783]; crocidolite asbestos [PMID 17331233]; dexamethasone [PMID 28628672]; dicrotophos [PMID 28302478]; doxorubicin [PMID 29803840]; formaldehyde [PMID 27905399]; fulvestrant [PMID 31601247]; gold molecular entity [PMID 34973136]; indometacin [PMID 28628672]; ozone [PMID 35430440]; paracetamol [PMID 21420995, 33387578]; pentanal [PMID 26079696]; picoxystrobin [PMID 33512557]; valproic acid [PMID 23179753, 25979313, 29154799].
MED12 is in a complex with G3BP1; RORA.